PTEN: pathway-derived functional interactions
Reactome functional interaction network. Organism: Homo sapiens.

PTEN acts on [activation] GRB2, ITGB1, JAK2, SHC1.
PTEN acts on [catalysis, shared input] RPS27A, UBA52, UBB, UBC.
PTEN inhibits (-) [inhibition] PIK3C3, PIK3CB, PIK3CG, PIK3R2, PIK3R3.
PTEN inhibits (-) and is acted on by [activation, inhibition] PIK3C2B, PIK3CA, PIK3R1.
PTEN is acted on by [activation] BCR/ABL FUSION, CD79A, CD79B, ROCK1, ROCK2.
PTEN is acted on by [catalysis, expression control] TP53.
PTEN is acted on by [catalysis, same complex] USP7.
PTEN is acted on by [catalysis] ADRM1, CSNK2A1, CSNK2A2, CSNK2B, MKRN1, NEDD4, OTUD3, PSMA1, PSMA2, PSMA3, PSMA4, PSMA5, PSMA6, PSMA7, PSMB1, PSMB2, PSMB3, PSMB4, PSMB5, PSMB6, PSMB7, PSMC1, PSMC2, PSMC3, PSMC4, PSMC5, PSMC6, PSMD1, PSMD11, PSMD12, PSMD13, PSMD14, PSMD2, PSMD3, PSMD6, PSMD7, PSMD8, RNF146, SEM1, STUB1, TNKS, TNKS2, TP63, TP73, USP13, WWP2, XIAP.
PTEN is acted on by [expression control] EGR1, JUND, TAF1, ZEB1.
PTEN is functionally linked, without direction, to [same complex, shared input] FRK, NHERF1, NHERF2, PDGFB, PDGFRB, PREX2, TRIM27.
PTEN is functionally linked, without direction, to [same reaction] GAB1.
PTEN is inhibited by (-) [inhibition] PML.